L-proline biosynthesis in Agrobacterium tumefaciens (strain Ach5)

Class: Amino-acid biosynthesis

Sub-pathway: L-proline from L-ornithine
Step 1 of 1: Ornithine cyclodeaminase, gene ocd, UniProt Q59701, EC 4.3.1.12
  L-ornithine = L-proline + NH4(+) [RHEA:24368] PMID:2644238
  Cofactors: NAD(+)
  Regulation: Is inhibited by L-proline and L-lysine. Is not activated by small concentrations of L-arginine, and is even inhibited by about 50% at 0.5 mM L-arginine.
  Evidence for the pathway: experimental (PMID:2644238)
